Formaldehyde assimilation via RuMP pathway in Staphylococcus epidermidis (strain ATCC 35984 / DSM 28319 / BCRC 17069 / CCUG 31568 / BM 3577 / RP62A)

Class: One-carbon metabolism

Sub-pathway: D-fructose 6-phosphate from D-ribulose 5-phosphate and formaldehyde
Step 1 of 2: 3-hexulose-6-phosphate synthase, gene SERP0216, UniProt Q5HRH7, EC 4.1.2.43
  D-ribulose 5-phosphate + formaldehyde = D-arabino-hex-3-ulose 6-phosphate [RHEA:25201]
  Function: Catalyzes the condensation of ribulose 5-phosphate with formaldehyde to form 3-hexulose 6-phosphate.
